DLX2: pathway-derived functional interactions
Reactome functional interaction network. Organism: Homo sapiens.

DLX2 is acted on by [expression control] CTBP2, NFYB, RAD21, SUZ12, TCF12, USF1.